# DRD3 (dopamine receptor D3)

Organism: Homo sapiens
Source: PhosphoSitePlus regulatory sites

Modified sites with a known effect (3):
- T142 phosphorylation: PVHYQHGtGQSSCRR | domain 7tm_1 | function: protein degradation; molecular association, regulation | process: endocytosis, induced | protein binding: GRK2 (disrupted) | note: inhibits receptor signaling | PMID 29885323
- S229 phosphorylation: RILTRQNsQCNSVRP | domain 7tm_1 | function: receptor desensitization, altered; receptor internalization, altered | PMID 17536008
- S257 phosphorylation: LELKRYYsICQDTAL | domain 7tm_1 | function: receptor desensitization, altered; receptor internalization, altered | protein binding: FLNA (induced) | PMID 17536008

Protein type: GPCR, family 1; Membrane protein, integral; Membrane protein, multi-pass; Receptor, GPCR
UniProt: P35462
